mitogen-activated protein kinase 1/3
KEGG ortholog K04371
Symbol: ERK, MAPK1_3
EC: 2.7.11.24

[Pathways]
  EGFR tyrosine kinase inhibitor resistance (map01521)
  Endocrine resistance (map01522)
  Platinum drug resistance (map01524)
  MAPK signaling pathway (map04010)
  MAPK signaling pathway - yeast (map04011)
  ErbB signaling pathway (map04012)
  MAPK signaling pathway - fly (map04013)
  Ras signaling pathway (map04014)
  Rap1 signaling pathway (map04015)
  cGMP-PKG signaling pathway (map04022)
  cAMP signaling pathway (map04024)
  Chemokine signaling pathway (map04062)
  HIF-1 signaling pathway (map04066)
  FoxO signaling pathway (map04068)
  Sphingolipid signaling pathway (map04071)
  Phospholipase D signaling pathway (map04072)
  Cell cycle - yeast (map04111)
  Oocyte meiosis (map04114)
  Autophagy - animal (map04140)
  Efferocytosis (map04148)
  mTOR signaling pathway (map04150)
  PI3K-Akt signaling pathway (map04151)
  Apoptosis (map04210)
  Apoptosis - fly (map04214)
  Cellular senescence (map04218)
  Adrenergic signaling in cardiomyocytes (map04261)
  Vascular smooth muscle contraction (map04270)
  Dorso-ventral axis formation (map04320)
  TGF-beta signaling pathway (map04350)
  Axon guidance (map04360)
  VEGF signaling pathway (map04370)
  Apelin signaling pathway (map04371)
  Osteoclast differentiation (map04380)
  Focal adhesion (map04510)
  IgSF CAM signaling (map04517)
  Cadherin signaling (map04519)
  Adherens junction (map04520)
  Gap junction (map04540)
  Signaling pathways regulating pluripotency of stem cells (map04550)
  Platelet activation (map04611)
  Neutrophil extracellular trap formation (map04613)
  Toll-like receptor signaling pathway (map04620)
  NOD-like receptor signaling pathway (map04621)
  C-type lectin receptor signaling pathway (map04625)
  Natural killer cell mediated cytotoxicity (map04650)
  IL-17 signaling pathway (map04657)
  Th1 and Th2 cell differentiation (map04658)
  Th17 cell differentiation (map04659)
  T cell receptor signaling pathway (map04660)
  B cell receptor signaling pathway (map04662)
  Fc epsilon RI signaling pathway (map04664)
  Fc gamma R-mediated phagocytosis (map04666)
  TNF signaling pathway (map04668)
  Circadian entrainment (map04713)
  Long-term potentiation (map04720)
  Neurotrophin signaling pathway (map04722)
  Retrograde endocannabinoid signaling (map04723)
  Glutamatergic synapse (map04724)
  Cholinergic synapse (map04725)
  Serotonergic synapse (map04726)
  Long-term depression (map04730)
  Regulation of actin cytoskeleton (map04810)
  map04900 (map04900)
  Insulin signaling pathway (map04910)
  GnRH signaling pathway (map04912)
  Progesterone-mediated oocyte maturation (map04914)
  Estrogen signaling pathway (map04915)
  Melanogenesis (map04916)
  Prolactin signaling pathway (map04917)
  Thyroid hormone signaling pathway (map04919)
  Oxytocin signaling pathway (map04921)
  Relaxin signaling pathway (map04926)
  Parathyroid hormone synthesis, secretion and action (map04928)
  GnRH secretion (map04929)
  Type II diabetes mellitus (map04930)
  AGE-RAGE signaling pathway in diabetic complications (map04933)
  Cushing syndrome (map04934)
  Growth hormone synthesis, secretion and action (map04935)
  Aldosterone-regulated sodium reabsorption (map04960)
  Alzheimer disease (map05010)
  Prion disease (map05020)
  Pathways of neurodegeneration - multiple diseases (map05022)
  Alcoholism (map05034)
  Pathogenic Escherichia coli infection (map05130)
  Shigellosis (map05131)
  Salmonella infection (map05132)
  Pertussis (map05133)
  Yersinia infection (map05135)
  Leishmaniasis (map05140)
  Chagas disease (map05142)
  Toxoplasmosis (map05145)
  Tuberculosis (map05152)
  Hepatitis C (map05160)
  Hepatitis B (map05161)
  Human cytomegalovirus infection (map05163)
  Influenza A (map05164)
  Human papillomavirus infection (map05165)
  Human T-cell leukemia virus 1 infection (map05166)
  Kaposi sarcoma-associated herpesvirus infection (map05167)
  Human immunodeficiency virus 1 infection (map05170)
  Coronavirus disease - COVID-19 (map05171)
  Pathways in cancer (map05200)
  Viral carcinogenesis (map05203)
  Proteoglycans in cancer (map05205)
  MicroRNAs in cancer (map05206)
  Chemical carcinogenesis - receptor activation (map05207)
  Chemical carcinogenesis - reactive oxygen species (map05208)
  Colorectal cancer (map05210)
  Renal cell carcinoma (map05211)
  Pancreatic cancer (map05212)
  Endometrial cancer (map05213)
  Glioma (map05214)
  Prostate cancer (map05215)
  Thyroid cancer (map05216)
  Melanoma (map05218)
  Bladder cancer (map05219)
  Chronic myeloid leukemia (map05220)
  Acute myeloid leukemia (map05221)
  Non-small cell lung cancer (map05223)
  Breast cancer (map05224)
  Hepatocellular carcinoma (map05225)
  Gastric cancer (map05226)
  Central carbon metabolism in cancer (map05230)
  Choline metabolism in cancer (map05231)
  PD-L1 expression and PD-1 checkpoint pathway in cancer (map05235)
  Lipid and atherosclerosis (map05417)

[Diseases]
  Noonan syndrome (H01738)

[Functional classification]
  KEGG Orthology (KO) > Brite Hierarchies > Protein families: metabolism > Protein kinases
  KEGG Orthology (KO) > Brite Hierarchies > Protein families: genetic information processing > Chromosome and associated proteins
  KEGG Orthology (KO) > Brite Hierarchies > Protein families: signaling and cellular processes > Exosome
  Enzymes > 2. Transferases > 2.7  Transferring phosphorus-containing groups > 2.7.11  Protein-serine/threonine kinases > 2.7.11.24  mitogen-activated protein kinase
  Protein kinases > Serine/threonine kinases: CMGC group > MAPK family [OT]
  Chromosome and associated proteins > Eukaryotic type > Centromeric chromatin formation proteins > SAC (spindle assembly checkpoint) factors > Protein kinases
  Exosome > Exosomal proteins > Exosomal proteins of haemopoietic cells  (B-cell, T-cell, DC-cell, reticulocyte, and mast cell)

[Genes in model organisms]
  Homo sapiens (human): MAPK1, MAPK3
  Mus musculus (house mouse): Mapk1, Mapk3
  Drosophila melanogaster (fruit fly): rl
  Caenorhabditis elegans (nematode): mpk-1
  Saccharomyces cerevisiae (budding yeast): FUS3, KSS1
  Arabidopsis thaliana (thale cress): ATMPK13
  Rattus norvegicus (rat): Mapk1, Mapk3
  Danio rerio (zebrafish): mapk1, mapk3
  Schizosaccharomyces pombe (fission yeast): spk1
  Oryza sativa japonica (Japanese rice): MPK15

[Cross-references]
  COG: COG0515
  GO: 0004707

[References]
  Tedford K et al. Regulation of the mating pheromone and invasive growth responses in yeast by two MAP kinase substrates. Curr Biol 7:228-38 (1997) PMID:9094309
  Owaki H et al. Extracellular signal-regulated kinases in T cells: characterization of human ERK1 and ERK2 cDNAs. Biochem Biophys Res Commun 182:1416-22 (1992) PMID:1540184
